MNXR175426: probable enoyl-CoA hydratase/isomerase

Reaction: TRANS-D2-ENOYL-COA (MNXM683727) = a (3Z)-3-enoyl-CoA (MNXM737278)
Not balanced or not checked.
EC numbers: 5.3.3.8 (Delta(3)-Delta(2)-enoyl-CoA isomerase)

The same reaction in each source database:
- ModelSEED rxn19654 (probable enoyl-CoA hydratase/isomerase; Acetylene-allene isomerase; Dodecenoyl-CoA delta-isomerase; ENOYL-COA-DELTA-ISOM-RXN.c; delta(3)-cis-delta(2)-trans-enoyl-CoA isomerase; probable enoyl CoA-hydratase/isomerase): CIS-DELTA3-ENOYL-COA = TRANS-D2-ENOYL-COA
- ModelSEED rxn19655 (probable enoyl-CoA hydratase/isomerase; Acetylene-allene isomerase; Dodecenoyl-CoA delta-isomerase; ENOYL-COA-DELTA-ISOM-RXN.x; delta(3)-cis-delta(2)-trans-enoyl-CoA isomerase; probable enoyl CoA-hydratase/isomerase): CIS-DELTA3-ENOYL-COA = TRANS-D2-ENOYL-COA
